Reaction: octanoyl-CoA (MNXM1093479) + CoA (MNXM727276) + O2 (MNXM735438) + NAD(+) (MNXM8) + H2O (WATER) = NADH (MNXM10) + hexanoyl-CoA (MNXM1103616) + acetyl-CoA (MNXM1104266) + H(+) (MNXM1) + H2O2 (MNXM732620)
Mass and charge balanced.

The same reaction in each source database:
- BiGG: Acetyl-CoA + Hydrogen peroxide + H+ + Nicotinamide adenine dinucleotide - reduced + Hexanoyl-CoA (n-C6:0CoA) = Coenzyme A + H2O H2O + Nicotinamide adenine dinucleotide + O2 O2 + Octanoyl-CoA (n-C8:0CoA)
- VMH: Nicotinamide adenine dinucleotide + Coenzyme A + Octanoyl-CoA (n-C8:0CoA) + O2 + Water => h + Nicotinamide adenine dinucleotide - reduced + Acetyl-CoA + Hydrogen peroxide + Hexanoyl-CoA (n-C6:0CoA)

Names: Fatty Acid Beta Oxidation (C8->C6), Peroxisomal

Source identifiers: BiGG FAOXC8C6x, VMH FAOXC8C6x
MetaNetX MNXR157413
